MNXR108769: CDP-alpha-D-paratose:NADP+ 4-oxidoreductase

Reaction: H(+) (MNXM1) + CDP-4-dehydro-3,6-dideoxy-alpha-D-glucose (MNXM736332) + NADPH (MNXM738702) = NADP(+) (MNXM5) + CDP-alpha-D-paratose (MNXM726906)
Mass and charge balanced.
Compounds:
- H(+) (MNXM1; mnx:PROTON), H, charge 1, SMILES [H+]
- CDP-4-dehydro-3,6-dideoxy-alpha-D-glucose (MNXM736332; chebi:70783), C15H21N3O14P2, charge -2, SMILES C[C@H]1O[C@H](OP(=O)([O-])OP(=O)([O-])OC[C@H]2O[C@@H](N3C=CC(N)=NC3=O)[C@H](O)[C@@H]2O)[C@H](O)CC1=O
- NADPH (MNXM738702; chebi:57783), C21H26N7O17P3, charge -4, SMILES NC(=O)C1=CN([C@@H]2O[C@H](COP(=O)([O-])OP(=O)([O-])OC[C@H]3O[C@@H](N4C=NC5=C4N=CN=C5N)[C@H](OP(=O)([O-])[O-])[C@@H]3O)[C@@H](O)[C@H]2O)C=CC1
- NADP(+) (MNXM5; chebi:58349), C21H25N7O17P3, charge -3, SMILES NC(=O)C1=CC=C[N+]([C@@H]2O[C@H](COP(=O)([O-])OP(=O)([O-])OC[C@H]3O[C@@H](N4C=NC5=C4N=CN=C5N)[C@H](OP(=O)([O-])[O-])[C@@H]3O)[C@@H](O)[C@H]2O)=C1
- CDP-alpha-D-paratose (MNXM726906; chebi:70785), C15H23N3O14P2, charge -2, SMILES C[C@H]1O[C@H](OP(=O)([O-])OP(=O)([O-])OC[C@H]2O[C@@H](N3C=CC(N)=NC3=O)[C@H](O)[C@@H]2O)[C@H](O)C[C@@H]1O
EC numbers: 1.-.-.-; 1.1.1.342 (CDP-paratose synthase)

The same reaction in each source database:
- KEGG R04265 (CDP-alpha-D-paratose:NADP+ 4-oxidoreductase): CDP-3,6-dideoxy-D-glucose + NADP+ <=> CDP-4-dehydro-3,6-dideoxy-D-glucose + NADPH + H+
- MetaCyc RXN-9159: CDP-alpha-D-paratose + NADP+ <= CDP-4-dehydro-3,6-dideoxy-alpha-D-glucose + NADPH + H+
- Rhea 34567: CDP-alpha-D-paratose + NADP(+) = CDP-4-dehydro-3,6-dideoxy-alpha-D-glucose + NADPH + H(+)
- ModelSEED rxn02974 (R04265; CDP-alpha-D-paratose:NADP+ 4-oxidoreductase): NADPH + H+ + CDP-4-dehydro-3,6-dideoxy-D-glucose = NADP + CDPparatose
